Schematic diagram depicting the proposed role of miR-130a in BMP-SMAD signaling and hepcidin regulation under iron-deficient conditions
MicroRNA-130a Is Up-regulated in Mouse Liver by Iron Deficiency and Targets the Bone Morphogenetic Protein (BMP) Receptor ALK2 to Attenuate BMP Signaling and Hepcidin Transcription. Kimberly B. Zumbrennen-Bullough, et al. J Biol Chem. 2014 Aug 22;289(34):23796-23808. PMC4156078, F7

Schematic diagram depicting the proposed role of miR-130a in BMP-SMAD signaling and hepcidin regulation under iron-deficient conditions. Under control conditions (left panel), BMP6 binds to the BMP type I receptor ALK2 or ALK3, the BMP type II receptor ACTRIIA, and the co-receptor HJV to induce phosphorylation of SMAD1/5/8 proteins, which complex with common mediator SMAD4 to increase transcription of hepcidin mRNA in hepatocytes. Hepcidin is secreted into the circulation to inhibit ferroportin (FPN) cell surface expression and decrease iron entry into the bloodstream. Under iron-deficient conditions (right panel), liver miR-130a expression is increased and targets the 3′UTR of ALK2 to inhibit expression. This acts in conjunction with a reduction in BMP6 mRNA expression and an increase in matriptase 2 (MTP2) protein expression (which is proposed to cleave HJV) to decrease signaling through the BMP-SMAD pathway, decrease hepcidin expression, increase ferroportin expression, and thereby increase iron availability.

Text mining of the figure suggests these Homo sapiens genes: BMP6, HJV, SMAD4, SMAD5, SMAD1
Text mining of the figure suggests these Mus musculus genes: Bmp6, Hjv, Mt2, Smad4, Smad5, Smad1
